Reaction catalysed:
- 3-O-(alpha-L-fucosyl)-L-seryl-[EGF-like domain protein] + UDP-N-acetyl-alpha-D-glucosamine = 3-O-(N-acetyl-beta-D-glucosaminyl-(1->3)-alpha-L-fucosyl)-L-seryl-[EGF-like domain protein] + UDP + H(+)
- 3-O-(alpha-L-fucosyl)-L-threonyl-[EGF-like domain protein] + UDP-N-acetyl-alpha-D-glucosamine = 3-O-(N-acetyl-beta-D-glucosaminyl-(1->3)-alpha-L-fucosyl)-L-threonyl-[EGF-like domain protein] + UDP + H(+)
Rhea reactions: 3-O-(alpha-L-fucosyl)-L-seryl-[EGF-like domain protein] + UDP-N-acetyl-alpha-D-glucosamine = 3-O-(N-acetyl-beta-D-glucosaminyl-(1->3)-alpha-L-fucosyl)-L-seryl-[EGF-like domain protein] + UDP + H(+) (RHEA:70511); 3-O-(alpha-L-fucosyl)-L-threonyl-[EGF-like domain protein] + UDP-N-acetyl-alpha-D-glucosamine = 3-O-(N-acetyl-beta-D-glucosaminyl-(1->3)-alpha-L-fucosyl)-L-threonyl-[EGF-like domain protein] + UDP + H(+) (RHEA:70531)
Cofactors recorded on its proteins: Mn(2+) (19), Co(2+) (7)

Swiss-Prot proteins (19 in 10 organisms):
- Bos taurus (Bovine): LFNG (Q2KJ92)
- Danio rerio (Zebrafish) (Brachydanio rerio): lfng (Q8JHF2), mfng (Q5YB40), rfng (Q6KFX9)
- Drosophila melanogaster (Fruit fly): fng (Q24342)
- Gallus gallus (Chicken): LFNG (O12971), RFNG (O12972)
- Homo sapiens (Human): LFNG (Q8NES3), MFNG (O00587), RFNG (Q9Y644)
- Mus musculus (Mouse): Lfng (O09010), Mfng (O09008), Rfng (O09009)
- Notophthalmus viridescens (Eastern newt) (Triturus viridescens): RFNG (Q9YHB3)
- Pan troglodytes (Chimpanzee): MFNG (Q5IS64)
- Rattus norvegicus (Rat): Lfng (Q924T4), Rfng (Q9R1U9)
- Xenopus laevis (African clawed frog): lfng (P79948), rfng (P79949)

This is EC 2.4.1.222, O-fucosylpeptide 3-beta-N-acetylglucosaminyltransferase.
Other names: O-fucosylpeptide beta-1,3-N-acetylglucosaminyltransferase
Class: Transferases (EC 2.-.-.-) > Glycosyltransferases (EC 2.4.-.-) > Hexosyltransferases (EC 2.4.1.-)
Comments:
- The enzyme, found in animals and plants, is involved in the biosynthesis of the tetrasaccharide alpha-Neu5A-(2->3)-beta-D-Gal-(1->4)-beta-D-GlcNAc-(1->3)-L-alpha-Fuc, which is attached to L-Ser or L-Thr residues within the sequence Cys-Xaa-Xaa-Gly-Gly-Ser/Thr-Cys in EGF-like domains.
- The substrate is provided by EC 2.4.1.221.
